Pathway figure: A well-studied example of modulation of phospholipid signal transduction cascade in the nucleus is turnover of inositol phospholipids, especially phosphatidylinositol-4,5-bisphosphate (PIP2)
Paper: Nuclear Lipid Mediators: Role of Nuclear Sphingolipids and Sphinosine-1-Phosphate Signaling in Epigenetic Regulation of Inflammation and Gene Expression. Panfeng Fu, et al. J Cell Biochem. 2018 Aug;119(8):6337-6353. PMC6023743, Fig. 1
Automatic matches of the figure's words to Homo sapiens gene names (unchecked): PC, PLCB1, PLCG1, PLD2, PLD1, LPA

Caption: A well-studied example of modulation of phospholipid signal transduction cascade in the nucleus is turnover of inositol phospholipids, especially phosphatidylinositol-4,5-bisphosphate (PIP2). Extracellular stimulation of hepatocytes and other cell types by insulin growth factor (IGF) results in enhanced nuclear diacylglycerol (DAG) production via hydrolysis of nuclear PIP2 by phospholipase C (PLC) β () and modulation of nuclear processes such as proliferation and gene expression (). Interestingly, generation of nuclear DAG also promotes PKC translocation to the nucleus () and initiates DNA synthesis () (). In the nucleus, DAG is also generated by a second pathway involving hydrolysis of PC or phosphatidylethanolamine (PE) by nuclear phospholipase D (PLD) to form phosphatidic acid (PA) that is subsequently converted to DAG by a nuclear lipid phosphate phosphatase (LPP) (). Nuclear DAG has a short half-life as it is rapidly converted to PA by nuclear DAG kinase θ ;) that is stimulated by a variety of agonists (). Further, PA produced in the nucleus can function as a second messenger. PA interacts with a variety of cellular and cytoskeletal proteins and these interactions may modulate enzyme activities, spatio-temporal localization of the protein, and cellular functions such as migration, vesicular trafficking, cytoskeletal organization, secretion, and proliferation (; ). PA in the nucleus can also generate another bioactive signaling lipid mediator, lysophosphatidic acid (LPA), by the action of PA specific phospholipase A1/A2 (; ; ). LPA mediates cellular functions by signaling extracellularly via G-protein coupled LPA1–6 receptors and intracellularly by binding to target proteins such as PPARγ (; ). No definitive measurements of LPA levels in nuclear preparations have been reported; however, LPA1 is known to be constitutively expressed in the nucleus of porcine cerebral microvascular endothelial, rat hepatoma HTC4, () and human bronchial epithelial and neuronal PC12 cells (). Further, in human bronchial epithelial cells (HBECs) and PC12 cells, trafficking of LPA1 to the nucleus was influenced by cell-matrix interactions via integrin signaling, and nuclear LPA1 may be involved in regulating intra-nuclear protein phosphorylation (). PLC-β mediated hydrolysis of PIP2 in the nucleus, in addition to DAG, also generates the second messenger, inositol IP3 that binds to its cognate receptor present on the inner nuclear membrane to release calcium that is essential for transcriptional regulation of calcium dependent enzymes such as calmodulin kinase (). In the nucleus, IP3 is phosphorylated by inositol kinases localized in the nucleus (; ; ) resulting in the generation of inositol polyphosphates that regulate chromatin remodeling, histone modifications, transcription and mRNA export (; ). In addition to PIP2, phosphatidylinositol-5 phosphate (PI5P) was shown to be necessary for the binding of Ubiquitin-like with PHD and RING finger domain 1 (UHRF1) to tri-methylated residues of histone3 (H3K9me3) (). UHRF1 is involved in DNA replication and repair and also associated with targeting HDACs to actively transcribed chromatin via interaction with PI5P. Nuclear PIP2 also mediates interaction between BASP-1 and WILMS’TUMOR 1 protein in association with HDAC1 () further implicating a role for polyphosphoinositides and other phospholipid-derived mediators in gene regulation and chromatin structure. Thus, there is compelling evidence that mammalian cells have the ability to synthesize and metabolize phospholipids and generate lipid mediators within the nucleus that signal both intra- and extra-nuclear for cellular processes ().
